chlorodibromomethane
Mus musculus, Comparative Toxicogenomics Database, MeSH C032707

Chlorodibromomethane results in increased expression of:
- Gpt (PMID 25640707)

Chlorodibromomethane results in decreased methylation of promoter:
- Myc (PMID 11099637)

Chlorodibromomethane results in increased expression of protein:
- Pcna (PMID 11099637)

Effects on cell and tissue processes:
- chlorodibromomethane results in decreased cytochrome-c oxidase activity, in Liver, Mitochondria (PMID 25640707)
- chlorodibromomethane results in increased detection of oxidative stress, in Liver, Mitochondria (PMID 25640707)
- chlorodibromomethane results in decreased succinate dehydrogenase (ubiquinone) activity, in Liver, Mitochondria (PMID 25640707)
